Possible Homo sapiens genes, matched automatically to the figure's text: TP53, LAMB2, AKT2

Caption: Network constructed based on the interaction test within the small cell lung cancer pathway from KEGG. The genes regulatory network was reconstructed based on the interaction test. Each directed edge in the figure represents significant TE-splicing interaction effects from one gene on the TE of another gene. TP53 and LAMB2 had the highest outdegrees, with TE-splicing interaction significantly affecting other 12 genes with the pathway. AKT2 and CASP9 also had significant TE-splicing interaction effects on more than 10 other genes
Paper: Alternative splicing induces sample-level variation in gene–gene correlations. Yihao Lu, et al. BMC Genomics. 2022;23(Suppl 4). PMC11633002, F3
Pathway figure: Network constructed based on the interaction test within the small cell lung cancer pathway from KEGG
